Target: ANKRA2
Organism: Homo sapiens
Identifier: Q9H9E1
Protein name: Ankyrin repeat family A protein 2

Regulation collected from pathway and interaction resources:
Binding partners, no direction known: CCDC8 [ELM, HINT, IntAct, Lit-BM-17; PMID 25752541]; HDAC4 [ELM, HINT, HPRD, LMPID, Lit-BM-17; PMID 15964851, 16236793, 22649097, 25752541]; HDAC5 [ELM, HINT, HPRD, LMPID; PMID 16236793, 22649097, 15964851, 25752541, 35044719]; HDAC9 [ELM, HINT; PMID 22649097, 15964851, 35044719]; LRP2 [HINT, HPRD, LMPID, Lit-BM-17; PMID 11095640, 22649097]; RFX5 [ELM, HINT, LMPID; PMID 22649097, 25752541, 33961781]; RFX7 [ELM, HINT; PMID 25752541, 31864703]

Intercellular roles and location: intracellular